Curated chemical-gene interactions, Comparative Toxicogenomics Database
Organism: Helicoverpa armigera

The compound results in increased activity of protein:
- ACHE (PMID 30765054)

Effects on cell and tissue processes:
- [the compound results in increased positive regulation of hydrolase activity] which results in increased carboxylic ester hydrolase activity, in Intestines (PMID 30765054)
- [the compound results in increased positive regulation of hydrolase activity] which results in increased carboxylic ester hydrolase activity, in Fat Body (PMID 30765054)
- [the compound results in increased positive regulation of transferase activity] which results in increased glutathione transferase activity, in Intestines (PMID 30765054)
- [the compound results in increased positive regulation of transferase activity] which results in increased glutathione transferase activity, in Fat Body (PMID 30765054)
- [the compound results in increased positive regulation of oxidoreductase activity] which results in increased oxidoreductase activity, acting on paired donors, with incorporation or reduction of molecular oxygen, reduced flavin or flavoprotein as one donor, and incorporation of one atom of oxygen, in Intestines (PMID 30765054)
- [the compound results in increased positive regulation of oxidoreductase activity] which results in increased oxidoreductase activity, acting on paired donors, with incorporation or reduction of molecular oxygen, reduced flavin or flavoprotein as one donor, and incorporation of one atom of oxygen, in Fat Body (PMID 30765054)
- the compound results in increased positive regulation of hydrolase activity, in Intestines (PMID 30765054)
- the compound results in increased positive regulation of hydrolase activity, in Fat Body (PMID 30765054)
- the compound results in increased positive regulation of oxidoreductase activity, in Intestines (PMID 30765054)
- the compound results in increased positive regulation of oxidoreductase activity, in Fat Body (PMID 30765054)
- the compound results in increased positive regulation of transferase activity, in Intestines (PMID 30765054)
- the compound results in increased positive regulation of transferase activity, in Fat Body (PMID 30765054)
- the compound results in decreased response to insecticide, in Body Regions (PMID 30765054)
- [the compound results in decreased response to insecticide] which results in decreased susceptibility to Methomyl, in Body Regions (PMID 30765054)

Compound: 2,4-dihydroxy-7-methoxy-1,4-benzoxazin-3-one (MeSH C050733)
